Casein kinase 2
Class: enzyme
Family: Casein kinase 2 (CK2) family

Ligands:
- CX-5011 (inhibitor, inhibition, selective; pIC50 9.0; rat; PMID 21870818)
- CX-5011 (inhibitor, inhibition, selective; pIC50 8.6; human; PMID 21870818)
- CX-5279 (inhibitor, inhibition, selective; pIC50 8.6; rat; PMID 21870818)
- CX-5279 (inhibitor, inhibition, selective; pIC50 9.0; human; PMID 21870818)
- DMAT (inhibitor, inhibition, selective; pKi 7.4; rat)
- DRB (inhibitor, inhibition, selective; human; PMID 3456346)
- TBBt (inhibitor, inhibition; pKi 6.4; rat; PMID 12816539)
- XL413 (inhibitor, inhibition; pIC50 6.7; human; PMID 22560567)
- casein kinase II inhibitor III (inhibitor, inhibition; pIC50 7.0; human; PMID 17133643)
- compound 2 [PMID: 22560567] (inhibitor, inhibition; pIC50 7.6-7.7; human; PMID 22560567, 21295469)
- compound 5b [PMID: 24900464] (inhibitor, inhibition; pIC50 8.3; human; PMID 24900464)